MNXR171468: reaction in the MetaNetX namespace

Reaction: N(6),N(6)-dimethyl-L-lysyl(4)-[histone H3] (MNXM1091102) + A (MNXM35) + H2O (WATER) = N(6)-methyl-L-lysyl(4)-[histone H3] (MNXM1091105) + AH2 (MNXM1105763) + formaldehyde (MNXM1364673)
Not balanced or not checked.
Compounds:
- N(6),N(6)-dimethyl-L-lysyl(4)-[histone H3] (MNXM1091102; rheaG:15540)
- A (MNXM35; chebi:13193), H4*, charge 0, SMILES [H][*]([H])([H])[H]
- H2O (WATER; mnx:WATER), H2O, charge 0, SMILES [H]O[H]
- N(6)-methyl-L-lysyl(4)-[histone H3] (MNXM1091105; rheaG:15543)
- AH2 (MNXM1105763; chebi:17499), H4*, charge 0, SMILES [H][*]([H])([H])[H]
- formaldehyde (MNXM1364673; chebi:16842), CH2O, charge 0, SMILES [H]C([H])=O

The same reaction in each source database:
- Rhea 60248: N(6),N(6)-dimethyl-L-lysyl(4)-[histone H3] + A + H2O = N(6)-methyl-L-lysyl(4)-[histone H3] + formaldehyde + AH2
